Reaction: L-Tryptophan_biomass (MNXM527824) = L-tryptophan (MNXM741553)
Not balanced or not checked.

The same reaction in each source database:
- ModelSEED: L-Tryptophan = L-Tryptophan_biomass

Names: R_Bc25

Source identifiers: ModelSEED rxn34292
MetaNetX MNXR180624
